Type: protein
Organism: Homo sapiens

Curated causal relations that act on it:
CCL19 (C-C motif chemokine 19) up-regulates the activity of [this protein] by binding.
  Evidence (PMID 23341447; Homo sapiens, U2-OS cell): In the present study, however, we demonstrate for the first time the concentration-dependent recruitment of β-arrestins to the atypical chemokine receptor CCX-CKR upon stimulation with CCL19, CCL21, or CCL25 using three different methodologies in various transfected cell lines.

CCL21 (C-C motif chemokine 21) up-regulates the activity of [this protein] by binding.
  Evidence (PMID 23341447; Homo sapiens, U2-OS cell): In the present study, however, we demonstrate for the first time the concentration-dependent recruitment of β-arrestins to the atypical chemokine receptor CCX-CKR upon stimulation with CCL19, CCL21, or CCL25 using three different methodologies in various transfected cell lines.

CCL25 (C-C motif chemokine 25) up-regulates the activity of [this protein] by binding.
  Evidence (PMID 23341447; Homo sapiens, U2-OS cell): In the present study, however, we demonstrate for the first time the concentration-dependent recruitment of β-arrestins to the atypical chemokine receptor CCX-CKR upon stimulation with CCL19, CCL21, or CCL25 using three different methodologies in various transfected cell lines.

Regulated entity: ACKR4
Identifier: Q9NPB9
Protein name: Atypical chemokine receptor 4